MARCKS (myristoylated alanine-rich protein kinase C substrate)
Signalling relations curated in SPIKE. Organism: Homo sapiens.

Upstream: MIR21 inhibits (-) MARCKS. Luciferase activity assay [Li 2009, PMID 19302977]
Interacts with: SGK1 (Y2H) [PMID 17145710]; TRAF6 (Y2H) [PMID 17145710]